Caption: The central components of three pathways are shown (arrows, activation; bars, repression). Signals from the stress-activated MAPK Spc1, the cAMP-dependent kinase PKA, and the mating pheromone-responsive kinase Pat1 converge upon Ste11 and Mei2, which are key positive effecters of sexual differentiation. This study demonstrates that Atf1-Pcr1-M26 complex transduces signals from the stress-activated MAPK pathway to help regulate cgs2+ and components downstream of the PKA pathway. Additional Spc1-dependent signals are transduced by an Atf1-Pcr1-independent mechanism (“?” and dotted lines). We also hypothesize that PKA represses Atf1-Pcr1 to coordinate signals from two sensing pathways and to activate a feedback amplification loop that ensures commitment to sexual differentiation (“*” and dotted lines).
Paper: Atf1-Pcr1-M26 Complex Links Stress-activated MAPK and cAMP-dependent Protein Kinase Pathways via Chromatin Remodeling of cgs2+. Mari K. Davidson, et al. J Biol Chem. ;279(49):50857-50863. PMC3141327, F1
Pathway figure: Atf1-Pcr1-M26 Complex Links Stress-activated MAPK and cAMP-dependent Protein Kinase Pathways via Chromatin Remodeling of cgs2+
